BIX 02189
organism not stated, Comparative Toxicogenomics Database, MeSH C533207

BIX 02189 results in decreased activity of protein:
- MAP2K5 (PMID 23043106)
